Organism: Pseudomonas aeruginosa PAO1
Source: PAMDB

Proteins:
2-dehydropantoate 2-reductase (panE, PA4397); Phosphopantetheine adenylyltransferase (coaD, PA0363); Pantothenate synthetase (panC, PA4730); Aspartate 1-decarboxylase (panD, PA4731); 3-methyl-2-oxobutanoate hydroxymethyltransferase (panB, PA4729)

Metabolites:
Hydrogen ion; ATP; AMP; ADP; Water; NADPH; NADP+; coenzyme A; diphosphate; Carbon dioxide; beta-Alanine; L-Cysteine; 2-Dehydropantoate; (R)-pantoate; L-aspartate; 3-methyl-2-oxobutanoate; (R)-pantothenate; (R)-4'-phosphopantothenate; 4'-phosphopantetheine; CMP; R-4'-phosphopantothenoyl-L-cysteine; CTP; 3'-dephospho-CoA

Pathway: pantothenate and coenzyme A biosynthesis I (PANTOSYN-PWY)